A KEGG ortholog group

[Pathways]
- Bile secretion (map04976)

[Functional classification]
- KEGG Orthology (KO) > Brite Hierarchies > Protein families: signaling and cellular processes > Transporters
- Transporters > Solute carrier family (SLC) > SLC21/ASLCO: Organic anion transporter

The ortholog described above: solute carrier organic anion transporter family, member 1A
KEGG ortholog K03460
Symbol: SLCO1A

[Genes in model organisms]
- Homo sapiens (human): SLCO1A2
- Mus musculus (house mouse): Slco1a5, Slco1a1, Slco1a4, Slco1a6, Slco1a7, Slco1a8
- Rattus norvegicus (rat): Slco1a4, Slco1a1, Slco1a8, Slco1a5, Slco1a6

[Cross-references]
- GO: 0008514
- TC: 2.A.60.1.1 2.A.60.1.3 2.A.60.1.4 2.A.60.1.6 2.A.60.1.14

[References]
- Hagenbuch B and Meier PJ. Organic anion transporting polypeptides of the OATP/ SLC21 family: phylogenetic classification as OATP/ SLCO superfamily, new nomenclature and molecular/functional properties. Pflugers Arch 447:653-65 (2004) PMID:14579113
